# beta-caryophyllene synthase
KEGG ortholog K15808
Symbol: QHS1
EC: 4.2.3.57

[Reactions catalysed]
trans,trans-Farnesyl diphosphate <=> beta-Caryophyllene + Diphosphate (R08541)

[Pathways]
Sesquiterpenoid and triterpenoid biosynthesis (map00909)
Biosynthesis of secondary metabolites (map01110)

[Functional classification]
Enzymes > 4. Lyases > 4.2  Carbon-oxygen lyases > 4.2.3  Acting on phosphates > 4.2.3.57  (-)-beta-caryophyllene synthase

[Cross-references]
GO: 0080016

[References]
Cai Y et al. A cDNA clone for beta-caryophyllene synthase from Artemisia annua. Phytochemistry 61:523-9 (2002) doi:10.1016/S0031-9422(02)00265-0
